25-hydroxyvitamin D2 (cpd41509) in ModelSEED biochemistry

formula C28H44O2, charge 0; SMILES C=C1CC[C@H](O)C/C1=C/C=C1\CCC[C@]2(C)[C@@H]([C@H](C)/C=C/[C@H](C)C(C)(C)O)CC[C@@H]12; InChIKey KJKIIUAXZGLUND-ICCVIKJNSA-N

Synonyms: (3S,5Z,7E,22E)-9,10-secoergosta-5,7,10,22-tetraene-3,25-diol; 25-Hydroxycalciferol; 25-hydroxyergocalciferol; 9,10-secoergosta-5,7,10(19),22-tetraene-3beta,25-diol; ercalcidiol

ChEBI 86319

Formed in:
- O2 + Vitamin D2 + reduced [NADPH--hemoprotein reductase] <=> H2O + H+ + 25-hydroxyvitamin D2 + oxidized [NADPH--hemoprotein reductase] (rxn52313)
Consumed in:
- O2 + 2 H+ + 2 Reduced adrenodoxin + 25-hydroxyvitamin D2 <=> H2O + 2 Oxidized adrenodoxin + 1alpha,25-dihydroxyvitamin D2 (rxn52738)